alpha-pinene (part 15 of 25)
Homo sapiens, Comparative Toxicogenomics Database, MeSH C005451

- [Acrolein co-treated with methacrylaldehyde co-treated with alpha-pinene co-treated with Ozone] results in increased expression of NT5C3B mRNA (PMID 32699268)
- [Air Pollutants results in increased abundance of [Acrolein co-treated with methacrylaldehyde co-treated with alpha-pinene co-treated with Ozone]] which results in increased expression of NT5C3B mRNA (PMID 32699268)
- [Acrolein co-treated with methacrylaldehyde co-treated with alpha-pinene co-treated with Ozone] results in decreased expression of NT5DC3 mRNA (PMID 32699268)
- [Air Pollutants results in increased abundance of [Acrolein co-treated with methacrylaldehyde co-treated with alpha-pinene co-treated with Ozone]] which results in decreased expression of NT5DC3 mRNA (PMID 32699268)
- [Acrolein co-treated with methacrylaldehyde co-treated with alpha-pinene co-treated with Ozone] results in increased oxidation of NTHL1 mRNA (PMID 32699268)
- [Air Pollutants results in increased abundance of [Acrolein co-treated with methacrylaldehyde co-treated with alpha-pinene co-treated with Ozone]] which results in increased oxidation of NTHL1 mRNA (PMID 32699268)
- [Acrolein co-treated with methacrylaldehyde co-treated with alpha-pinene co-treated with Ozone] results in decreased expression of NUB1 mRNA (PMID 32699268)
- [Air Pollutants results in increased abundance of [Acrolein co-treated with methacrylaldehyde co-treated with alpha-pinene co-treated with Ozone]] which results in decreased expression of NUB1 mRNA (PMID 32699268)
- [Acrolein co-treated with methacrylaldehyde co-treated with alpha-pinene co-treated with Ozone] results in increased oxidation of NUBP2 mRNA (PMID 32699268)
- [Air Pollutants results in increased abundance of [Acrolein co-treated with methacrylaldehyde co-treated with alpha-pinene co-treated with Ozone]] which results in increased oxidation of NUBP2 mRNA (PMID 32699268)
- [Acrolein co-treated with methacrylaldehyde co-treated with alpha-pinene co-treated with Ozone] results in increased oxidation of NUBPL mRNA (PMID 32699268)
- [Air Pollutants results in increased abundance of [Acrolein co-treated with methacrylaldehyde co-treated with alpha-pinene co-treated with Ozone]] which results in increased oxidation of NUBPL mRNA (PMID 32699268)
- [Acrolein co-treated with methacrylaldehyde co-treated with alpha-pinene co-treated with Ozone] results in increased oxidation of NUCB1 mRNA (PMID 32699268)
- [Air Pollutants results in increased abundance of [Acrolein co-treated with methacrylaldehyde co-treated with alpha-pinene co-treated with Ozone]] which results in increased oxidation of NUCB1 mRNA (PMID 32699268)
- [Acrolein co-treated with methacrylaldehyde co-treated with alpha-pinene co-treated with Ozone] results in increased oxidation of NUCB2 mRNA (PMID 32699268)
- [Air Pollutants results in increased abundance of [Acrolein co-treated with methacrylaldehyde co-treated with alpha-pinene co-treated with Ozone]] which results in increased oxidation of NUCB2 mRNA (PMID 32699268)
- [Acrolein co-treated with methacrylaldehyde co-treated with alpha-pinene co-treated with Ozone] results in increased oxidation of NUDT16L1 mRNA (PMID 32699268)
- [Air Pollutants results in increased abundance of [Acrolein co-treated with methacrylaldehyde co-treated with alpha-pinene co-treated with Ozone]] which results in increased oxidation of NUDT16L1 mRNA (PMID 32699268)
- [Acrolein co-treated with methacrylaldehyde co-treated with alpha-pinene co-treated with Ozone] results in decreased expression of and results in increased oxidation of NUMB mRNA (PMID 32699268)
- [Air Pollutants results in increased abundance of [Acrolein co-treated with methacrylaldehyde co-treated with alpha-pinene co-treated with Ozone]] which results in decreased expression of and results in increased oxidation of NUMB mRNA (PMID 32699268)
- [Acrolein co-treated with methacrylaldehyde co-treated with alpha-pinene co-treated with Ozone] results in increased oxidation of NUP160 mRNA (PMID 32699268)
- [Air Pollutants results in increased abundance of [Acrolein co-treated with methacrylaldehyde co-treated with alpha-pinene co-treated with Ozone]] which results in increased oxidation of NUP160 mRNA (PMID 32699268)
- [Acrolein co-treated with methacrylaldehyde co-treated with alpha-pinene co-treated with Ozone] results in increased expression of NUP214 mRNA (PMID 32699268)
- [Air Pollutants results in increased abundance of [Acrolein co-treated with methacrylaldehyde co-treated with alpha-pinene co-treated with Ozone]] which results in increased expression of NUP214 mRNA (PMID 32699268)
- [Acrolein co-treated with methacrylaldehyde co-treated with alpha-pinene co-treated with Ozone] results in increased oxidation of NUP50 mRNA (PMID 32699268)
- [Air Pollutants results in increased abundance of [Acrolein co-treated with methacrylaldehyde co-treated with alpha-pinene co-treated with Ozone]] which results in increased oxidation of NUP50 mRNA (PMID 32699268)
- [Acrolein co-treated with methacrylaldehyde co-treated with alpha-pinene co-treated with Ozone] results in increased expression of and results in increased oxidation of NUP85 mRNA (PMID 32699268)
- [Air Pollutants results in increased abundance of [Acrolein co-treated with methacrylaldehyde co-treated with alpha-pinene co-treated with Ozone]] which results in increased expression of and results in increased oxidation of NUP85 mRNA (PMID 32699268)
- [Acrolein co-treated with methacrylaldehyde co-treated with alpha-pinene co-treated with Ozone] results in increased oxidation of NUP93 mRNA (PMID 32699268)
- [Air Pollutants results in increased abundance of [Acrolein co-treated with methacrylaldehyde co-treated with alpha-pinene co-treated with Ozone]] which results in increased oxidation of NUP93 mRNA (PMID 32699268)
- [Acrolein co-treated with methacrylaldehyde co-treated with alpha-pinene co-treated with Ozone] results in increased expression of and results in increased oxidation of NUSAP1 mRNA (PMID 32699268)
- [Air Pollutants results in increased abundance of [Acrolein co-treated with methacrylaldehyde co-treated with alpha-pinene co-treated with Ozone]] which results in increased expression of and results in increased oxidation of NUSAP1 mRNA (PMID 32699268)
- [Acrolein co-treated with methacrylaldehyde co-treated with alpha-pinene co-treated with Ozone] results in decreased expression of NXF1 mRNA (PMID 32699268)
- [Air Pollutants results in increased abundance of [Acrolein co-treated with methacrylaldehyde co-treated with alpha-pinene co-treated with Ozone]] which results in decreased expression of NXF1 mRNA (PMID 32699268)
- [Acrolein co-treated with methacrylaldehyde co-treated with alpha-pinene co-treated with Ozone] results in increased oxidation of NXPE3 mRNA (PMID 32699268)
- [Air Pollutants results in increased abundance of [Acrolein co-treated with methacrylaldehyde co-treated with alpha-pinene co-treated with Ozone]] which results in increased oxidation of NXPE3 mRNA (PMID 32699268)
- [Acrolein co-treated with methacrylaldehyde co-treated with alpha-pinene co-treated with Ozone] results in increased expression of OCIAD1 mRNA (PMID 32699268)
- [Air Pollutants results in increased abundance of [Acrolein co-treated with methacrylaldehyde co-treated with alpha-pinene co-treated with Ozone]] which results in increased expression of OCIAD1 mRNA (PMID 32699268)
- [Acrolein co-treated with methacrylaldehyde co-treated with alpha-pinene co-treated with Ozone] results in increased expression of OCIAD2 mRNA (PMID 32699268)
- [Air Pollutants results in increased abundance of [Acrolein co-treated with methacrylaldehyde co-treated with alpha-pinene co-treated with Ozone]] which results in increased expression of OCIAD2 mRNA (PMID 32699268)
- [Acrolein co-treated with methacrylaldehyde co-treated with alpha-pinene co-treated with Ozone] results in decreased expression of and results in increased oxidation of ODF2 mRNA (PMID 32699268)
- [Air Pollutants results in increased abundance of [Acrolein co-treated with methacrylaldehyde co-treated with alpha-pinene co-treated with Ozone]] which results in decreased expression of and results in increased oxidation of ODF2 mRNA (PMID 32699268)
- [Acrolein co-treated with methacrylaldehyde co-treated with alpha-pinene co-treated with Ozone] results in increased oxidation of ODR4 mRNA (PMID 32699268)
- [Air Pollutants results in increased abundance of [Acrolein co-treated with methacrylaldehyde co-treated with alpha-pinene co-treated with Ozone]] which results in increased oxidation of ODR4 mRNA (PMID 32699268)
- [Acrolein co-treated with methacrylaldehyde co-treated with alpha-pinene co-treated with Ozone] results in decreased expression of OGFR mRNA (PMID 32699268)
- [Air Pollutants results in increased abundance of [Acrolein co-treated with methacrylaldehyde co-treated with alpha-pinene co-treated with Ozone]] which results in decreased expression of OGFR mRNA (PMID 32699268)
- [Acrolein co-treated with methacrylaldehyde co-treated with alpha-pinene co-treated with Ozone] results in decreased expression of OGFRL1 mRNA (PMID 32699268)
- [Air Pollutants results in increased abundance of [Acrolein co-treated with methacrylaldehyde co-treated with alpha-pinene co-treated with Ozone]] which results in decreased expression of OGFRL1 mRNA (PMID 32699268)
- [Acrolein co-treated with methacrylaldehyde co-treated with alpha-pinene co-treated with Ozone] results in increased expression of OGG1 mRNA (PMID 32699268)
- [Air Pollutants results in increased abundance of [Acrolein co-treated with methacrylaldehyde co-treated with alpha-pinene co-treated with Ozone]] which results in increased expression of OGG1 mRNA (PMID 32699268)
- [Acrolein co-treated with methacrylaldehyde co-treated with alpha-pinene co-treated with Ozone] results in decreased expression of and results in increased oxidation of OPA1 mRNA (PMID 32699268)
- [Air Pollutants results in increased abundance of [Acrolein co-treated with methacrylaldehyde co-treated with alpha-pinene co-treated with Ozone]] which results in decreased expression of and results in increased oxidation of OPA1 mRNA (PMID 32699268)
- [Acrolein co-treated with methacrylaldehyde co-treated with alpha-pinene co-treated with Ozone] results in increased oxidation of OS9 mRNA (PMID 32699268)
- [Air Pollutants results in increased abundance of [Acrolein co-treated with methacrylaldehyde co-treated with alpha-pinene co-treated with Ozone]] which results in increased oxidation of OS9 mRNA (PMID 32699268)
- [Acrolein co-treated with methacrylaldehyde co-treated with alpha-pinene co-treated with Ozone] results in decreased expression of OSBPL2 mRNA (PMID 32699268)
- [Air Pollutants results in increased abundance of [Acrolein co-treated with methacrylaldehyde co-treated with alpha-pinene co-treated with Ozone]] which results in decreased expression of OSBPL2 mRNA (PMID 32699268)
- [Acrolein co-treated with methacrylaldehyde co-treated with alpha-pinene co-treated with Ozone] results in increased expression of OSBPL3 mRNA (PMID 32699268)
- [Air Pollutants results in increased abundance of [Acrolein co-treated with methacrylaldehyde co-treated with alpha-pinene co-treated with Ozone]] which results in increased expression of OSBPL3 mRNA (PMID 32699268)
- [Acrolein co-treated with methacrylaldehyde co-treated with alpha-pinene co-treated with Ozone] results in increased oxidation of OSBPL5 mRNA (PMID 32699268)
- [Air Pollutants results in increased abundance of [Acrolein co-treated with methacrylaldehyde co-treated with alpha-pinene co-treated with Ozone]] which results in increased oxidation of OSBPL5 mRNA (PMID 32699268)
- [Acrolein co-treated with methacrylaldehyde co-treated with alpha-pinene co-treated with Ozone] results in increased oxidation of OSBPL8 mRNA (PMID 32699268)
- [Air Pollutants results in increased abundance of [Acrolein co-treated with methacrylaldehyde co-treated with alpha-pinene co-treated with Ozone]] which results in increased oxidation of OSBPL8 mRNA (PMID 32699268)
- [Acrolein co-treated with methacrylaldehyde co-treated with alpha-pinene co-treated with Ozone] results in increased expression of OSBPL9 mRNA (PMID 32699268)
- [Air Pollutants results in increased abundance of [Acrolein co-treated with methacrylaldehyde co-treated with alpha-pinene co-treated with Ozone]] which results in increased expression of OSBPL9 mRNA (PMID 32699268)
- [Acrolein co-treated with methacrylaldehyde co-treated with alpha-pinene co-treated with Ozone] results in decreased expression of OSGIN2 mRNA (PMID 32699268)
- [Air Pollutants results in increased abundance of [Acrolein co-treated with methacrylaldehyde co-treated with alpha-pinene co-treated with Ozone]] which results in decreased expression of OSGIN2 mRNA (PMID 32699268)
- [Acrolein co-treated with methacrylaldehyde co-treated with alpha-pinene co-treated with Ozone] results in decreased expression of OTUD3 mRNA (PMID 32699268)
- [Air Pollutants results in increased abundance of [Acrolein co-treated with methacrylaldehyde co-treated with alpha-pinene co-treated with Ozone]] which results in decreased expression of OTUD3 mRNA (PMID 32699268)
- [Acrolein co-treated with methacrylaldehyde co-treated with alpha-pinene co-treated with Ozone] results in increased oxidation of OXA1L mRNA (PMID 32699268)
- [Air Pollutants results in increased abundance of [Acrolein co-treated with methacrylaldehyde co-treated with alpha-pinene co-treated with Ozone]] which results in increased oxidation of OXA1L mRNA (PMID 32699268)
- [Acrolein co-treated with methacrylaldehyde co-treated with alpha-pinene co-treated with Ozone] results in increased oxidation of OXCT1 mRNA (PMID 32699268)
- [Air Pollutants results in increased abundance of [Acrolein co-treated with methacrylaldehyde co-treated with alpha-pinene co-treated with Ozone]] which results in increased oxidation of OXCT1 mRNA (PMID 32699268)
- [Acrolein co-treated with methacrylaldehyde co-treated with alpha-pinene co-treated with Ozone] results in increased oxidation of PABPC1 mRNA (PMID 32699268)
- [Air Pollutants results in increased abundance of [Acrolein co-treated with methacrylaldehyde co-treated with alpha-pinene co-treated with Ozone]] which results in increased oxidation of PABPC1 mRNA (PMID 32699268)
- [Acrolein co-treated with methacrylaldehyde co-treated with alpha-pinene co-treated with Ozone] results in increased expression of and results in increased oxidation of PACSIN2 mRNA (PMID 32699268)
- [Air Pollutants results in increased abundance of [Acrolein co-treated with methacrylaldehyde co-treated with alpha-pinene co-treated with Ozone]] which results in increased expression of and results in increased oxidation of PACSIN2 mRNA (PMID 32699268)
- [Acrolein co-treated with methacrylaldehyde co-treated with alpha-pinene co-treated with Ozone] results in increased oxidation of PAFAH1B2 mRNA (PMID 32699268)
- [Air Pollutants results in increased abundance of [Acrolein co-treated with methacrylaldehyde co-treated with alpha-pinene co-treated with Ozone]] which results in increased oxidation of PAFAH1B2 mRNA (PMID 32699268)
- [Acrolein co-treated with methacrylaldehyde co-treated with alpha-pinene co-treated with Ozone] results in increased oxidation of PAICS mRNA (PMID 32699268)
- [Air Pollutants results in increased abundance of [Acrolein co-treated with methacrylaldehyde co-treated with alpha-pinene co-treated with Ozone]] which results in increased oxidation of PAICS mRNA (PMID 32699268)
- [Acrolein co-treated with methacrylaldehyde co-treated with alpha-pinene co-treated with Ozone] results in increased oxidation of PAK4 mRNA (PMID 32699268)
- [Air Pollutants results in increased abundance of [Acrolein co-treated with methacrylaldehyde co-treated with alpha-pinene co-treated with Ozone]] which results in increased oxidation of PAK4 mRNA (PMID 32699268)
- [Acrolein co-treated with methacrylaldehyde co-treated with alpha-pinene co-treated with Ozone] results in decreased expression of PALM2AKAP2 mRNA (PMID 32699268)
- [Air Pollutants results in increased abundance of [Acrolein co-treated with methacrylaldehyde co-treated with alpha-pinene co-treated with Ozone]] which results in decreased expression of PALM2AKAP2 mRNA (PMID 32699268)
- [Acrolein co-treated with methacrylaldehyde co-treated with alpha-pinene co-treated with Ozone] results in increased oxidation of PAM mRNA (PMID 32699268)
- [Air Pollutants results in increased abundance of [Acrolein co-treated with methacrylaldehyde co-treated with alpha-pinene co-treated with Ozone]] which results in increased oxidation of PAM mRNA (PMID 32699268)
- [Acrolein co-treated with methacrylaldehyde co-treated with alpha-pinene co-treated with Ozone] results in increased expression of PAN2 mRNA (PMID 32699268)
- [Air Pollutants results in increased abundance of [Acrolein co-treated with methacrylaldehyde co-treated with alpha-pinene co-treated with Ozone]] which results in increased expression of PAN2 mRNA (PMID 32699268)
- [Acrolein co-treated with methacrylaldehyde co-treated with alpha-pinene co-treated with Ozone] results in decreased expression of PANK3 mRNA (PMID 32699268)
- [Air Pollutants results in increased abundance of [Acrolein co-treated with methacrylaldehyde co-treated with alpha-pinene co-treated with Ozone]] which results in decreased expression of PANK3 mRNA (PMID 32699268)
- [Acrolein co-treated with methacrylaldehyde co-treated with alpha-pinene co-treated with Ozone] results in increased oxidation of PAPOLA mRNA (PMID 32699268)
- [Air Pollutants results in increased abundance of [Acrolein co-treated with methacrylaldehyde co-treated with alpha-pinene co-treated with Ozone]] which results in increased oxidation of PAPOLA mRNA (PMID 32699268)
- [Acrolein co-treated with methacrylaldehyde co-treated with alpha-pinene co-treated with Ozone] results in increased oxidation of PAPSS1 mRNA (PMID 32699268)
- [Air Pollutants results in increased abundance of [Acrolein co-treated with methacrylaldehyde co-treated with alpha-pinene co-treated with Ozone]] which results in increased oxidation of PAPSS1 mRNA (PMID 32699268)
- [Acrolein co-treated with methacrylaldehyde co-treated with alpha-pinene co-treated with Ozone] results in decreased expression of PARD6B mRNA (PMID 32699268)
- [Air Pollutants results in increased abundance of [Acrolein co-treated with methacrylaldehyde co-treated with alpha-pinene co-treated with Ozone]] which results in decreased expression of PARD6B mRNA (PMID 32699268)
- [Acrolein co-treated with methacrylaldehyde co-treated with alpha-pinene co-treated with Ozone] results in increased oxidation of PARP1 mRNA (PMID 32699268)
- [Air Pollutants results in increased abundance of [Acrolein co-treated with methacrylaldehyde co-treated with alpha-pinene co-treated with Ozone]] which results in increased oxidation of PARP1 mRNA (PMID 32699268)
- [Acrolein co-treated with methacrylaldehyde co-treated with alpha-pinene co-treated with Ozone] results in decreased expression of PARP6 mRNA (PMID 32699268)
- [Air Pollutants results in increased abundance of [Acrolein co-treated with methacrylaldehyde co-treated with alpha-pinene co-treated with Ozone]] which results in decreased expression of PARP6 mRNA (PMID 32699268)
- [Acrolein co-treated with methacrylaldehyde co-treated with alpha-pinene co-treated with Ozone] results in increased oxidation of PATJ mRNA (PMID 32699268)
- [Air Pollutants results in increased abundance of [Acrolein co-treated with methacrylaldehyde co-treated with alpha-pinene co-treated with Ozone]] which results in increased oxidation of PATJ mRNA (PMID 32699268)
- [Acrolein co-treated with methacrylaldehyde co-treated with alpha-pinene co-treated with Ozone] results in increased oxidation of PAWR mRNA (PMID 32699268)
- [Air Pollutants results in increased abundance of [Acrolein co-treated with methacrylaldehyde co-treated with alpha-pinene co-treated with Ozone]] which results in increased oxidation of PAWR mRNA (PMID 32699268)
- [Acrolein co-treated with methacrylaldehyde co-treated with alpha-pinene co-treated with Ozone] results in increased oxidation of PBXIP1 mRNA (PMID 32699268)
- [Air Pollutants results in increased abundance of [Acrolein co-treated with methacrylaldehyde co-treated with alpha-pinene co-treated with Ozone]] which results in increased oxidation of PBXIP1 mRNA (PMID 32699268)
- [Acrolein co-treated with methacrylaldehyde co-treated with alpha-pinene co-treated with Ozone] results in increased expression of PC mRNA (PMID 32699268)
- [Air Pollutants results in increased abundance of [Acrolein co-treated with methacrylaldehyde co-treated with alpha-pinene co-treated with Ozone]] which results in increased expression of PC mRNA (PMID 32699268)
- [Acrolein co-treated with methacrylaldehyde co-treated with alpha-pinene co-treated with Ozone] results in increased expression of PCBP4 mRNA (PMID 32699268)
- [Air Pollutants results in increased abundance of [Acrolein co-treated with methacrylaldehyde co-treated with alpha-pinene co-treated with Ozone]] which results in increased expression of PCBP4 mRNA (PMID 32699268)
- [Acrolein co-treated with methacrylaldehyde co-treated with alpha-pinene co-treated with Ozone] results in increased oxidation of PCCA mRNA (PMID 32699268)
- [Air Pollutants results in increased abundance of [Acrolein co-treated with methacrylaldehyde co-treated with alpha-pinene co-treated with Ozone]] which results in increased oxidation of PCCA mRNA (PMID 32699268)
- [Acrolein co-treated with methacrylaldehyde co-treated with alpha-pinene co-treated with Ozone] results in increased oxidation of PCCB mRNA (PMID 32699268)
- [Air Pollutants results in increased abundance of [Acrolein co-treated with methacrylaldehyde co-treated with alpha-pinene co-treated with Ozone]] which results in increased oxidation of PCCB mRNA (PMID 32699268)
- [Acrolein co-treated with methacrylaldehyde co-treated with alpha-pinene co-treated with Ozone] results in increased expression of PCDH18 mRNA (PMID 32699268)
- [Air Pollutants results in increased abundance of [Acrolein co-treated with methacrylaldehyde co-treated with alpha-pinene co-treated with Ozone]] which results in increased expression of PCDH18 mRNA (PMID 32699268)
- [Acrolein co-treated with methacrylaldehyde co-treated with alpha-pinene co-treated with Ozone] results in decreased expression of PCF11 mRNA (PMID 32699268)
- [Air Pollutants results in increased abundance of [Acrolein co-treated with methacrylaldehyde co-treated with alpha-pinene co-treated with Ozone]] which results in decreased expression of PCF11 mRNA (PMID 32699268)
- [Acrolein co-treated with methacrylaldehyde co-treated with alpha-pinene co-treated with Ozone] results in increased oxidation of PCNT mRNA (PMID 32699268)
- [Air Pollutants results in increased abundance of [Acrolein co-treated with methacrylaldehyde co-treated with alpha-pinene co-treated with Ozone]] which results in increased oxidation of PCNT mRNA (PMID 32699268)
- [Acrolein co-treated with methacrylaldehyde co-treated with alpha-pinene co-treated with Ozone] results in increased oxidation of PCYOX1L mRNA (PMID 32699268)
- [Air Pollutants results in increased abundance of [Acrolein co-treated with methacrylaldehyde co-treated with alpha-pinene co-treated with Ozone]] which results in increased oxidation of PCYOX1L mRNA (PMID 32699268)
- [Acrolein co-treated with methacrylaldehyde co-treated with alpha-pinene co-treated with Ozone] results in increased expression of PDCD6IP mRNA (PMID 32699268)
- [Air Pollutants results in increased abundance of [Acrolein co-treated with methacrylaldehyde co-treated with alpha-pinene co-treated with Ozone]] which results in increased expression of PDCD6IP mRNA (PMID 32699268)
- [Acrolein co-treated with methacrylaldehyde co-treated with alpha-pinene co-treated with Ozone] results in increased oxidation of PDE4D mRNA (PMID 32699268)
- [Air Pollutants results in increased abundance of [Acrolein co-treated with methacrylaldehyde co-treated with alpha-pinene co-treated with Ozone]] which results in increased oxidation of PDE4D mRNA (PMID 32699268)
- [Acrolein co-treated with methacrylaldehyde co-treated with alpha-pinene co-treated with Ozone] results in decreased expression of PDE8A mRNA (PMID 32699268)
- [Air Pollutants results in increased abundance of [Acrolein co-treated with methacrylaldehyde co-treated with alpha-pinene co-treated with Ozone]] which results in decreased expression of PDE8A mRNA (PMID 32699268)
- [Acrolein co-treated with methacrylaldehyde co-treated with alpha-pinene co-treated with Ozone] results in increased oxidation of PDK2 mRNA (PMID 32699268)
- [Air Pollutants results in increased abundance of [Acrolein co-treated with methacrylaldehyde co-treated with alpha-pinene co-treated with Ozone]] which results in increased oxidation of PDK2 mRNA (PMID 32699268)
- [Acrolein co-treated with methacrylaldehyde co-treated with alpha-pinene co-treated with Ozone] results in increased expression of PDK3 mRNA (PMID 32699268)
- [Air Pollutants results in increased abundance of [Acrolein co-treated with methacrylaldehyde co-treated with alpha-pinene co-treated with Ozone]] which results in increased expression of PDK3 mRNA (PMID 32699268)
- [Acrolein co-treated with methacrylaldehyde co-treated with alpha-pinene co-treated with Ozone] affects the expression of PDLIM2 mRNA (PMID 32699268)
- [Air Pollutants results in increased abundance of [Acrolein co-treated with methacrylaldehyde co-treated with alpha-pinene co-treated with Ozone]] which affects the expression of PDLIM2 mRNA (PMID 32699268)
- [Acrolein co-treated with methacrylaldehyde co-treated with alpha-pinene co-treated with Ozone] results in increased oxidation of PDLIM5 mRNA (PMID 32699268)
- [Air Pollutants results in increased abundance of [Acrolein co-treated with methacrylaldehyde co-treated with alpha-pinene co-treated with Ozone]] which results in increased oxidation of PDLIM5 mRNA (PMID 32699268)
- [Acrolein co-treated with methacrylaldehyde co-treated with alpha-pinene co-treated with Ozone] results in increased oxidation of PDPK1 mRNA (PMID 32699268)
- [Air Pollutants results in increased abundance of [Acrolein co-treated with methacrylaldehyde co-treated with alpha-pinene co-treated with Ozone]] which results in increased oxidation of PDPK1 mRNA (PMID 32699268)
- [Acrolein co-treated with methacrylaldehyde co-treated with alpha-pinene co-treated with Ozone] results in decreased expression of PDPR mRNA (PMID 32699268)
- [Air Pollutants results in increased abundance of [Acrolein co-treated with methacrylaldehyde co-treated with alpha-pinene co-treated with Ozone]] which results in decreased expression of PDPR mRNA (PMID 32699268)
- [Acrolein co-treated with methacrylaldehyde co-treated with alpha-pinene co-treated with Ozone] results in increased oxidation of PDXDC1 mRNA (PMID 32699268)
- [Air Pollutants results in increased abundance of [Acrolein co-treated with methacrylaldehyde co-treated with alpha-pinene co-treated with Ozone]] which results in increased oxidation of PDXDC1 mRNA (PMID 32699268)
- [Acrolein co-treated with methacrylaldehyde co-treated with alpha-pinene co-treated with Ozone] results in decreased expression of PEAR1 mRNA (PMID 32699268)
- [Air Pollutants results in increased abundance of [Acrolein co-treated with methacrylaldehyde co-treated with alpha-pinene co-treated with Ozone]] which results in decreased expression of PEAR1 mRNA (PMID 32699268)
- [Acrolein co-treated with methacrylaldehyde co-treated with alpha-pinene co-treated with Ozone] results in increased oxidation of PEG10 mRNA (PMID 32699268)
- [Air Pollutants results in increased abundance of [Acrolein co-treated with methacrylaldehyde co-treated with alpha-pinene co-treated with Ozone]] which results in increased oxidation of PEG10 mRNA (PMID 32699268)
- [Acrolein co-treated with methacrylaldehyde co-treated with alpha-pinene co-treated with Ozone] results in increased expression of PEG13 mRNA (PMID 32699268)
- [Air Pollutants results in increased abundance of [Acrolein co-treated with methacrylaldehyde co-treated with alpha-pinene co-treated with Ozone]] which results in increased expression of PEG13 mRNA (PMID 32699268)
- [Acrolein co-treated with methacrylaldehyde co-treated with alpha-pinene co-treated with Ozone] results in increased oxidation of PEPD mRNA (PMID 32699268)
- [Air Pollutants results in increased abundance of [Acrolein co-treated with methacrylaldehyde co-treated with alpha-pinene co-treated with Ozone]] which results in increased oxidation of PEPD mRNA (PMID 32699268)
- [Acrolein co-treated with methacrylaldehyde co-treated with alpha-pinene co-treated with Ozone] results in increased oxidation of PEX1 mRNA (PMID 32699268)
- [Air Pollutants results in increased abundance of [Acrolein co-treated with methacrylaldehyde co-treated with alpha-pinene co-treated with Ozone]] which results in increased oxidation of PEX1 mRNA (PMID 32699268)
